Pathway: L-histidine biosynthesis
Organism: Aliivibrio fischeri (strain ATCC 700601 / ES114) (Vibrio fischeri)

Class: Amino-acid biosynthesis

Sub-pathway: L-histidine from 5-phospho-alpha-D-ribose 1-diphosphate
Step 1 of 9: ATP phosphoribosyltransferase, gene hisG (VF_1012), UniProt Q5E639, EC 2.4.2.17
  1-(5-phospho-beta-D-ribosyl)-ATP + diphosphate = 5-phospho-alpha-D-ribose 1-diphosphate + ATP [RHEA:18473]
  Cofactors: Mg(2+)
  Regulation: Feedback inhibited by histidine.
  Location: Cytoplasm
  Evidence for the pathway: by sequence model
Step 4 of 9: 1-(5-phosphoribosyl)-5-[(5-phosphoribosylamino)methylideneamino] imidazole-4-carboxamide isomerase, gene hisA (VF_1017), UniProt Q5E634, EC 5.3.1.16
  1-(5-phospho-beta-D-ribosyl)-5-[(5-phospho-beta-D-ribosylamino)methylideneamino]imidazole-4-carboxamide = 5-[(5-phospho-1-deoxy-D-ribulos-1-ylimino)methylamino]-1-(5-phospho-beta-D-ribosyl)imidazole-4-carboxamide [RHEA:15469]
  Location: Cytoplasm
  Evidence for the pathway: by sequence model
Step 5 of 9: Imidazole glycerol phosphate synthase subunit HisF, gene hisF (VF_1018), UniProt Q5E633, EC 4.3.2.10
  5-[(5-phospho-1-deoxy-D-ribulos-1-ylimino)methylamino]-1-(5-phospho-beta-D-ribosyl)imidazole-4-carboxamide + L-glutamine = D-erythro-1-(imidazol-4-yl)glycerol 3-phosphate + 5-amino-1-(5-phospho-beta-D-ribosyl)imidazole-4-carboxamide + L-glutamate + H(+) [RHEA:24793]
  Location: Cytoplasm
  Evidence for the pathway: by sequence model
Step 5 of 9: Imidazole glycerol phosphate synthase subunit HisH, gene hisH (VF_1016), UniProt Q5E635, EC 4.3.2.10, 3.5.1.2
  5-[(5-phospho-1-deoxy-D-ribulos-1-ylimino)methylamino]-1-(5-phospho-beta-D-ribosyl)imidazole-4-carboxamide + L-glutamine = D-erythro-1-(imidazol-4-yl)glycerol 3-phosphate + 5-amino-1-(5-phospho-beta-D-ribosyl)imidazole-4-carboxamide + L-glutamate + H(+) [RHEA:24793]
  L-glutamine + H2O = L-glutamate + NH4(+) [RHEA:15889]
  Location: Cytoplasm
  Evidence for the pathway: by sequence model
Step 7 of 9: Histidinol-phosphate aminotransferase, gene hisC (VF_1014), UniProt Q5E637, EC 2.6.1.9
  L-histidinol phosphate + 2-oxoglutarate = 3-(imidazol-4-yl)-2-oxopropyl phosphate + L-glutamate [RHEA:23744]
  Cofactors: pyridoxal 5'-phosphate
  Evidence for the pathway: by sequence model
Step 9 of 9: Histidinol dehydrogenase, gene hisD (VF_1013), UniProt Q5E638, EC 1.1.1.23
  L-histidinol + 2 NAD(+) + H2O = L-histidine + 2 NADH + 3 H(+) [RHEA:20641]
  Cofactors: Zn(2+)
  Evidence for the pathway: by sequence model
